Pathway figure: Summary of the prominent metabolites in HG-treated primary neurons (in the intracellular and extracellular compartments)
Paper: Characteristic Metabolic Alterations Identified in Primary Neurons Under High Glucose Exposure. Liangcai Zhao, et al. Front Cell Neurosci. 2018;12:207. PMC6056731, F6

Caption: Summary of the prominent metabolites in HG-treated primary neurons (in the intracellular and extracellular compartments). The pathway referenced to the KEGG database and small molecule pathway database (SMPDB). The metabolites with frames are detectable metabolites. The dashed arrows denote significant differences of metabolite levels exposed to HG, compared to controls. The absorption and release of metabolites are labeled with arrows crossing the membrane. The positive and negative signs represent stimulation or inhibition, respectively after HG exposure. *p < 0.05 compared to controls.
